hockin1 (SBML model, repository ICB-DCM/solverstudy)

Organism: Homo sapiens

Compartments: compartment_1 (size 1)

Species
- ATIII: initial 3.4e-06; UniProt P01008 SERPINC1
- II: initial 1.4e-06; UniProt P00734 F2
- IIa: initial 0; UniProt P00734 F2
- IIa_ATIII: initial 0; UniProt P01008 SERPINC1; UniProt P00734 F2
- IX: initial 9e-08; UniProt P00740 F9
- IXa: initial 0; UniProt P00740 F9
- IXa_ATIII: initial 0; UniProt P00740 F9; UniProt P01008 SERPINC1
- IXa_VIIIa: initial 0; UniProt P00740 F9; UniProt P00451 F8
- IXa_VIIIa_X: initial 0; UniProt P00742 F10; UniProt P00740 F9; UniProt P00451 F8
- TF: initial 2.5e-11; UniProt P13726 F3
- TFPI: initial 2.5e-09; UniProt P10646 TFPI
- TF_VII: initial 0; UniProt P13726 F3; UniProt P08709 F7
- TF_VIIa: initial 0; UniProt P13726 F3; UniProt P08709 F7
- TF_VIIa_ATIII: initial 0; UniProt P13726 F3; UniProt P01008 SERPINC1; UniProt P08709 F7
- TF_VIIa_IX: initial 0; UniProt P13726 F3; UniProt P00740 F9; UniProt P08709 F7
- TF_VIIa_X: initial 0; UniProt P13726 F3; UniProt P00742 F10; UniProt P08709 F7
- TF_VIIa_Xa: initial 0; UniProt P13726 F3; UniProt P00742 F10; UniProt P08709 F7
- TF_VIIa_Xa_TFPI: initial 0; UniProt P13726 F3; UniProt P00742 F10; UniProt P08709 F7; UniProt P10646 TFPI
- V: initial 2e-08; UniProt P12259 F5
- VII: initial 1e-08; UniProt P08709 F7
- VIII: initial 7e-10; UniProt P00451 F8
- VIIIa: initial 0; UniProt P00451 F8
- VIIIa1_L: initial 0; UniProt P00451 F8
- VIIIa2: initial 0; UniProt P00451 F8
- VIIa: initial 1e-10; UniProt P08709 F7
- Va: initial 0; UniProt P12259 F5
- X: initial 1.6e-07; UniProt P00742 F10
- Xa: initial 0; UniProt P00742 F10
- Xa_ATIII: initial 0; UniProt P00742 F10; UniProt P01008 SERPINC1
- Xa_TFPI: initial 0; UniProt P00742 F10; UniProt P10646 TFPI
- Xa_Va: initial 0; UniProt P12259 F5; UniProt P00742 F10
- Xa_Va_II: initial 0; UniProt P00734 F2; UniProt P12259 F5; UniProt P00742 F10
- mIIa: initial 0; UniProt P00734 F2
- mIIa_ATIII: initial 0; UniProt P01008 SERPINC1; UniProt P00734 F2

Reactions
1. R1: TF + VII <=> TF_VII
   rate = compartment_1 * (k2 * TF * VII - k1 * TF_VII)
2. R10: IIa + VIII => IIa + VIIIa
   rate = compartment_1 * k17 * IIa * VIII
3. R11: IXa + VIIIa <=> IXa_VIIIa
   rate = compartment_1 * (k19 * IXa * VIIIa - k18 * IXa_VIIIa)
4. R12: IXa_VIIIa + X <=> IXa_VIIIa_X
   rate = compartment_1 * (k21 * IXa_VIIIa * X - k20 * IXa_VIIIa_X)
5. R12b: IXa_VIIIa_X => IXa_VIIIa + Xa
   rate = compartment_1 * k22 * IXa_VIIIa_X
6. R13: VIIIa <=> VIIIa1_L + VIIIa2
   rate = compartment_1 * (k24 * VIIIa - k23 * VIIIa1_L * VIIIa2)
7. R14: IXa_VIIIa_X => VIIIa1_L + VIIIa2 + X + IXa
   rate = compartment_1 * k25 * IXa_VIIIa_X
8. R15: IXa_VIIIa => VIIIa1_L + VIIIa2 + IXa
   rate = compartment_1 * k25 * IXa_VIIIa
9. R16: IIa + V => IIa + Va
   rate = compartment_1 * k26 * IIa * V
10. R17: Xa + Va <=> Xa_Va
   rate = compartment_1 * (k28 * Xa * Va - k27 * Xa_Va)
11. R18: Xa_Va + II <=> Xa_Va_II
   rate = compartment_1 * (k30 * Xa_Va * II - k29 * Xa_Va_II)
12. R18b: Xa_Va_II => Xa_Va + mIIa
   rate = compartment_1 * k31 * Xa_Va_II
13. R19: mIIa + Xa_Va => IIa + Xa_Va
   rate = compartment_1 * k32 * mIIa * Xa_Va
14. R2: TF + VIIa <=> TF_VIIa
   rate = compartment_1 * (k4 * TF * VIIa - k3 * TF_VIIa)
15. R20: Xa + TFPI <=> Xa_TFPI
   rate = compartment_1 * (k34 * Xa * TFPI - k33 * Xa_TFPI)
16. R21: TF_VIIa_Xa + TFPI <=> TF_VIIa_Xa_TFPI
   rate = compartment_1 * (k36 * TF_VIIa_Xa * TFPI - k35 * TF_VIIa_Xa_TFPI)
17. R22: TF_VIIa + Xa_TFPI => TF_VIIa_Xa_TFPI
   rate = compartment_1 * k37 * TF_VIIa * Xa_TFPI
18. R23: Xa + ATIII => Xa_ATIII
   rate = compartment_1 * k38 * Xa * ATIII
19. R24: mIIa + ATIII => mIIa_ATIII
   rate = compartment_1 * k39 * mIIa * ATIII
20. R25: IXa + ATIII => IXa_ATIII
   rate = compartment_1 * k40 * IXa * ATIII
21. R26: IIa + ATIII => IIa_ATIII
   rate = compartment_1 * k41 * IIa * ATIII
22. R27: TF_VIIa + ATIII => TF_VIIa_ATIII
   rate = compartment_1 * k42 * TF_VIIa * ATIII
23. R3: TF_VIIa + VII => TF_VIIa + VIIa
   rate = compartment_1 * k5 * TF_VIIa * VII
24. R4: Xa + VII => Xa + VIIa
   rate = compartment_1 * k6 * Xa * VII
25. R5: VII + IIa => IIa + VIIa
   rate = compartment_1 * k7 * IIa * VII
26. R6: TF_VIIa + X <=> TF_VIIa_X
   rate = compartment_1 * (k9 * TF_VIIa * X - k8 * TF_VIIa_X)
27. R6b: TF_VIIa_X => TF_VIIa_Xa
   rate = compartment_1 * k10 * TF_VIIa_X
28. R7: TF_VIIa + Xa <=> TF_VIIa_Xa
   rate = compartment_1 * (k12 * TF_VIIa * Xa - k11 * TF_VIIa_Xa)
29. R8: TF_VIIa + IX <=> TF_VIIa_IX
   rate = compartment_1 * (k14 * TF_VIIa * IX - k13 * TF_VIIa_IX)
30. R8b: TF_VIIa_IX => TF_VIIa + IXa
   rate = compartment_1 * k15 * TF_VIIa_IX
31. R9: Xa + II => Xa + IIa
   rate = compartment_1 * k16 * Xa * II

Rules and equations
- IIa_plus_1_2mIIa = IIa + 1.2 * mIIa

Parameters
k1 = 0.0031; k10 = 6; k11 = 19; k12 = 2.2e+07; k13 = 2.4; k14 = 1e+07; k15 = 1.8; k16 = 7500; k17 = 2e+07; k18 = 0.005; k19 = 1e+07; k2 = 3.2e+06
k20 = 0.001; k21 = 1e+08; k22 = 8.2; k23 = 22000; k24 = 0.006; k25 = 0.001; k26 = 2e+07; k27 = 0.2; k28 = 4e+08; k29 = 103; k3 = 0.0031; k30 = 1e+08
k31 = 63.5; k32 = 1.5e+07; k33 = 0.00036; k34 = 900000; k35 = 0.00011; k36 = 3.2e+08; k37 = 5e+07; k38 = 1500; k39 = 7100; k4 = 2.3e+07; k40 = 490; k41 = 7100
k42 = 230; k5 = 440000; k6 = 1.3e+07; k7 = 23000; k8 = 1.05; k9 = 2.5e+07